LTBP3 combined with SLC (TGFB and LAP via disulfide bonds) significantly strengthen the bioavailability of TGFB
Expanded phenotypes and pathogenesis of geleophysic dysplasia 3 resulted from a de novo LTBP3 mutation: A case report. Jie Liang, et al. Medicine (Baltimore). 2024 Dec 20;103(51). PMC11666154, F5

LTBP3 combined with SLC (TGF-β and LAP via disulfide bonds) significantly strengthen the bioavailability of TGF-β. The released TGF-β triggers both intracellular Smad-dependent and non-Smad-dependent signaling pathways. The pathway in yellow indicates Smad-dependent signaling pathway inhibiting the differentiation of osteoblasts, endothelial cells and islet cells. The p38/MAPK pathway in green not only exerts its effects on osteoblasts, but also promotes the proliferation and differentiation of smooth muscle cells. The last pathway in blue is that TGF-β causes hypertrophy of kidney cells. LAP = latency-associated protein, LTBP3 = latent transforming growth factor-beta-binding protein 3, SLC = small latent complex

Automatic matches of the figure's words to Homo sapiens gene names (unchecked): LAP, LTBP3, SMAD2, SMAD3, SMAD4, RBP1
